Category: Probably Not a TF - No evidence that it is a TF;TF PPI
Organism: Homo sapiens
Source: Lambert2018, tfcat annot

Members (2):
MAPK14, MAPK3